CDIPT (Homo sapiens): relations recorded in KEGG
These relations were computed from reaction records, so a cited paper may support only one of the underlying steps.

CDIPT catalyses a step that follows the step catalysed by ENTPD3; GLA.
CDIPT catalyses a step that precedes the step catalysed by GLA.